SynGO synapse annotation of Eif4ebp1
Organism: Rattus norvegicus
Type: Gene Ontology causal activity model
Rationale: The figure shows the synaptic co-localization of 4E-BP1 with synapse in hippocampal neurons (P2; 14 DIV), furthermore 4E-EBP1 colocalize with PSD-95, postsynaptic marker. 24/9/2017 Pim - Literal: "The mTOR-positive regions were observed in the dendritic shaft in a diffuse pattern that extended into synaptic regions (Fig. (Fig.33Al). Consistent with the notion of postsynaptic localization of these proteins, double labeling with PSD-95 showed the signals from eIF-4E, 4E-BP1, and mTOR at synaptic regions almost completely overlapped with PSD-95 signals.". Experimental description: Sprague-Dawley

Annotated activities:
1. activity of Eif4ebp1 [PMID 11756682]
   occurs in: postsynaptic cytosol (part of glutamatergic synapse (part of hippocampal formation)) [PMID 11756682]

Gene products: Eif4ebp1